Pyrimidine Nucleotide Biosynthesis

ModelSEED biochemistry holds 69 reactions in this class.

Broader classes: Nucleoside and Nucleotide Biosynthesis

Narrower classes: Pyrimidine Deoxyribonucleotide De Novo Biosynthesis; Pyrimidine Nucleotide De Novo Biosynthesis; Pyrimidine Nucleotide Salvage; Pyrimidine Ribonucleotide De Novo Biosynthesis; UMP Biosynthesis

Pathways whose reactions all fall in this class (23):
- CMP phosphorylation (2 reactions)
- pyrimidine deoxyribonucleosides salvage (16 reactions)
- pyrimidine deoxyribonucleotide phosphorylation (4 reactions)
- pyrimidine deoxyribonucleotides biosynthesis from CTP (9 reactions)
- pyrimidine deoxyribonucleotides de novo biosynthesis I (10 reactions)
- pyrimidine deoxyribonucleotides de novo biosynthesis II (10 reactions)
- pyrimidine deoxyribonucleotides de novo biosynthesis III (10 reactions)
- pyrimidine deoxyribonucleotides de novo biosynthesis IV (8 reactions)
- pyrimidine nucleobases salvage I (1 reactions)
- pyrimidine nucleobases salvage II (2 reactions)
- pyrimidine ribonucleosides salvage I (3 reactions)
- pyrimidine ribonucleosides salvage II (4 reactions)
- pyrimidine ribonucleosides salvage III (4 reactions)
- superpathway of pyrimidine deoxyribonucleoside salvage (20 reactions)
- superpathway of pyrimidine deoxyribonucleotides de novo biosynthesis (25 reactions)
- superpathway of pyrimidine deoxyribonucleotides de novo biosynthesis (E. coli) (18 reactions)
- superpathway of pyrimidine nucleobases salvage (4 reactions)
- superpathway of pyrimidine ribonucleosides salvage (12 reactions)
- superpathway of pyrimidine ribonucleotides de novo biosynthesis (15 reactions)
- UMP biosynthesis I (12 reactions)
- UMP biosynthesis II (8 reactions)
- UMP biosynthesis III (7 reactions)
- UTP and CTP de novo biosynthesis (3 reactions)